Pathway: riboflavin biosynthesis
Organism: Nautilia profundicola (strain ATCC BAA-1463 / DSM 18972 / AmH)

Class: Cofactor biosynthesis

Sub-pathway: riboflavin from 2-hydroxy-3-oxobutyl phosphate and 5-amino-6-(D-ribitylamino)uracil
Step 1 of 2: 6,7-dimethyl-8-ribityllumazine synthase, gene ribH (NAMH_1801), UniProt B9L729, EC 2.5.1.78
  (2S)-2-hydroxy-3-oxobutyl phosphate + 5-amino-6-(D-ribitylamino)uracil = 6,7-dimethyl-8-(1-D-ribityl)lumazine + phosphate + 2 H2O + H(+) [RHEA:26152]
  Evidence for the pathway: by sequence model
